# probable major facilitator superfamily (MFS) transporter probable MFS transporter (PA4903); also called vanK

Organism: Pseudomonas aeruginosa PAO1
Location: Cytoplasmic Membrane
General function: transmembrane transport, transport
Specific function: transporter activity

## Gene Ontology
Component: integral component of membrane; membrane
Function: transporter activity
Process: transmembrane transport; transport